MNXR111674: 3-methylcrotonyl-CoA:acetyl-CoA C-acyltransferase

Reaction: acetyl-CoA + 3-methylbut-2-enoyl-CoA + 4 H(+) = CoA + 5-Methyl-3-oxo-4-hexenoyl-CoA
Mass and charge balanced.
Compounds:
- acetyl-CoA (MNXM1104266; chebi:57288), C23H34N7O17P3S, charge -4, SMILES CC(=O)SCCNC(=O)CCNC(=O)[C@H](O)C(C)(C)COP(=O)([O-])OP(=O)([O-])OC[C@H]1O[C@@H](N2C=NC3=C2N=CN=C3N)[C@H](O)[C@@H]1OP(=O)([O-])[O-]
- 3-methylbut-2-enoyl-CoA (MNXM1363971; chebi:57344), C26H38N7O17P3S, charge -4, SMILES CC(C)=CC(=O)SCCNC(=O)CCNC(=O)[C@H](O)C(C)(C)COP(=O)([O-])OP(=O)([O-])OC[C@H]1O[C@@H](N2C=NC3=C2N=CN=C3N)[C@H](O)[C@@H]1OP(=O)([O-])[O-]
- H(+) (MNXM1; mnx:PROTON), H, charge 1, SMILES [H+]
- CoA (MNXM727276; chebi:57287), C21H32N7O16P3S, charge -4, SMILES CC(C)(COP(=O)([O-])OP(=O)([O-])OC[C@H]1O[C@@H](N2C=NC3=C2N=CN=C3N)[C@H](O)[C@@H]1OP(=O)([O-])[O-])[C@@H](O)C(=O)NCCC(=O)NCCS
- 5-Methyl-3-oxo-4-hexenoyl-CoA (MNXM738151; keggC:C16471), C28H44N7O18P3S, charge 0, SMILES CC(C)=CC(=O)CC(=O)SCCNC(=O)CCNC(=O)[C@H](O)C(C)(C)COP(=O)(O)OP(=O)(O)OC[C@H]1O[C@@H](N2C=NC3=C2N=CN=C3N)[C@H](O)[C@@H]1OP(=O)(O)O
EC numbers: 2.3.1; 2.3.1.-; 2.3.1.16 (acetyl-CoA C-acyltransferase)

The same reaction in each source database:
- KEGG R08095 (3-methylcrotonyl-CoA:acetyl-CoA C-acyltransferase): 5-Methyl-3-oxo-4-hexenoyl-CoA + CoA <=> 3-Methylcrotonyl-CoA + Acetyl-CoA
- MetaCyc RXN-11921 (3-methylcrotonyl-CoA:acetyl-CoA C-acyltransferase; 5-methyl-3-oxo-4-hexenoyl-CoA thiolase): 5-methyl-3-oxo-4-hexenoyl-CoA + coenzyme A => 3-methylcrotonyl-CoA + acetyl-CoA
- ModelSEED rxn07884 (3-methylcrotonyl-CoA:acetyl-CoA C-acyltransferase; 5-methyl-3-oxo-4-hexenoyl-CoA thiolase; R08095): CoA + 5-Methyl-3-oxo-4-hexenoyl-CoA = Acetyl-CoA + Dimethylacryloyl-CoA
